Pathway figure: The proposed model of the effect of candesartan in EAAC1 KO mice
Paper: Renin–angiotensin system regulates neurodegeneration in a mouse model of normal tension glaucoma. K Semba, et al. Cell Death Dis. 2014 Jul;5(7):e1333. PMC4123089, F8
Candidate Homo sapiens genes, from OCR of the figure and alias matching: SLC1A1, ANGPT2, VPS51, TLR4, AGTR1, MAP3K5

Caption: The proposed model of the effect of candesartan in EAAC1 KO mice. Increased oxidative stress in EAAC1 KO mice induces the upregulation of AT1-R and TLR4, resulting in increased NO expression via the ASK1 signaling pathway, which leads to RGC death. NO further stimulates AT1-R expression levels through a positive feedback loop. Candesartan blocks AT1-R and exerts neuroprotective effects by suppressing the upregulation of TLR4 and thus reducing ASK1-mediated NO production. This also results in inhibition of the positive feedback loop between NO and AT1-R
